Category: Indeterminate - There is no evidence for or against this genes role as a TF
Organism: Homo sapiens
Source: Lambert2018, tfcat annot

Members (59):
ARID5A, CNOT7, DBX1, DMRT1, DMRT2, DMRT3, DMRTC2, DVL1, FOXB1, FOXE3, FOXN1, FOXN4, GBX1, GRHL2, GTF2IRD2B, HOXB6, HOXC12, HOXC9, IRX5, KDM5D, LHX6, LHX8, LHX9, LMX1A, LSR, MED13L, MED16, MLLT10, NKX1-2, NOP2, NUP98, OLIG3, PARP12, PCBP3, PHF21A, RBL2, RORC, RXRG, SEBOX, SIRT2, SP6, SP8, SSX1, TBX15, TBX18, TBX4, TCF23, TFEB, TLX3, TP73
UNCX, VAX2, ZFAND5, ZFP36, ZFP42, ZFP57, ZMAT3, ZNF292, ZNF521